# Ptgdr, prostaglandin D receptor (Mus musculus)

Lipid-related gene in the LIPID MAPS Proteome Database (LMP000759). Gene ID 19214. UniProt P70263.

Synonyms: DP; PGD
Map Location: 14 C1 14 22.59 cM
Function: Receptor for prostaglandin D2 (PGD2). The activity of this receptor is mainly mediated by G(s) proteins that stimulate adenylate cyclase, resulting in an elevation of intracellular cAMP. A mobilization of calcium is also observed, but without formation of inositol 1,4,5-trisphosphate (By similarity). {ECO:0000250}.
Similarity: Belongs to the G-protein coupled receptor 1 family. {ECO:0000255 PROSITE-ProRule:PRU00521}.
Subcellular Location: Cell membrane {ECO:0000305}; Multi-pass membrane protein {ECO:0000305}.
Tissue Specificity: Most abundantly expressed in the ileum, followed by lung, stomach and uterus.
Reactome pathways: G alpha (s) signalling events; Prostanoid ligand receptors
GO function: prostaglandin D receptor activity (IDA); prostaglandin J receptor activity (IDA)
GO process: adenosine metabolic process (IMP); cellular response to prostaglandin D stimulus (IMP); inflammatory response (IMP); male sex determination (IMP); sleep (IMP)
GO component: integral component of membrane (IEA); plasma membrane (IDA)
Domains: GPCR, rhodopsin-like, 7TM; G protein-coupled receptor, rhodopsin-like; Prostaglandin D receptor; Prostanoid receptor